One subsystem of OptFlux repository model iFap484, a genome-scale metabolic model of Faecalibacterium prausnitzii: 1 reaction.

Boundary reactions, boundary, both ways: Mn2+.

Subsystem: manganese/Exchange